Relations of Homo sapiens LINC01431 in Comparative Toxicogenomics Database, through Pathway Commons

LINC01431 is affected by propofol [PMID 35238236].